5-Oxopentanoate (cpd02089) in ModelSEED biochemistry

formula C5H7O3, charge -1, mass 115.0; SMILES O=CCCCC(=O)[O-]; InChIKey VBKPPDYGFUZOAJ-UHFFFAOYSA-M

Synonyms: 5-oxovalerate; Glutarate semialdehyde; glutarate semialdehyde

KEGG C03273; MetaCyc CPD-280; ChEBI 16120; BiGG oxptn

Formed in:
- 2-Oxoglutarate + 5-Aminopentanoate <=> L-Glutamate + 5-Oxopentanoate (rxn01631, EC 2.6.1.48)
- 2-Oxoglutarate + delta-aminovalerate <=> L-Glutamate + 2 H+ + 5-Oxopentanoate (rxn13789)
- H2O + 2-Oxoglutarate + 5-Acetamidopentanoate <=> L-Glutamate + Acetate + 5-Oxopentanoate (rxn27437, EC 2.6.1.-)
- H2O + 1-hexadecanoyl-2-(5-oxopentanoyl)-sn-glycero-3-phosphocholine => H+ + 5-Oxopentanoate + 1-Palmitoylglycerophosphocholine (rxn51185)
- H2O + Glutaral + 2 Oxidized-ferredoxins <=> 3 H+ + 5-Oxopentanoate + 2 Reduced-ferredoxins (rxn57915)
Consumed in:
- H2O + NAD + 5-Oxopentanoate => NADH + 2 H+ + Glutarate (rxn01729, EC 1.2.1.20)
- H2O + NADP + 5-Oxopentanoate => NADPH + 2 H+ + Glutarate (rxn24668, EC 1.2.1.20)